16-Hydroxytabersonine
KEGG compound C11643

Properties:
- Formula: C21H24N2O3
- Exact mass: 352.1787
- Mol weight: 352.43

Reactions:
- Tabersonine + [Reduced NADPH---hemoprotein reductase] + Oxygen <=> 16-Hydroxytabersonine + [Oxidized NADPH---hemoprotein reductase] + H2O (R05855, EC 1.14.14.103)
- 16-Hydroxytabersonine + S-Adenosyl-L-methionine <=> 16-Methoxytabersonine + S-Adenosyl-L-homocysteine + H+ (R05885, EC 2.1.1.94)

Pathways:
- Indole alkaloid biosynthesis (map00901)
- Metabolic pathways (map01100)
- Biosynthesis of secondary metabolites (map01110)

Modules:
- Vinblastine biosynthesis, geissoschizine => vinblastine (M00965)

Classification:
- Phytochemical compounds > Alkaloids > Alkaloids derived from tryptophan and anthranilic acid > Indole alkaloids

Cross-references:
- PubChem: 13808
- KNApSAcK: C00024480
- NIKKAJI: J1.309.174I
